Pathway figure: Figure illustrates the signal transduction cascades of TGF/BMP, Wnt, Hedgehog signaling pathway in the development of cranial sutures
Paper: Signaling Mechanisms Underlying Genetic Pathophysiology of Craniosynostosis. Xiaowei Wu, et al. Int J Biol Sci. 2019;15(2):298-311. PMC6367540, F4
Candidate Homo sapiens genes, from OCR of the figure and alias matching: KIF7, SMO, DHH, IHH, SHH, PTCH1, SMAD5, SMAD1, GLI2, GLI3, GLI1, CTNNB1

Caption: The figure illustrates the signal transduction cascades of TGF/BMP, Wnt, Hedgehog signaling pathway in the development of cranial sutures. Any possible impairment might evoke craniosynostosis. (a) TGF signaling; (b) BMP signaling; (c)Wnt signaling; (d) Hedgehog signaling.
